Data on one enzyme class from the literature (BRENDA) (part 12 of 12)
Reaction: Thiol-dependent hydrolysis of ester, thioester, amide, peptide and isopeptide bonds formed by the C-terminal Gly of ubiquitin (a 76-residue protein attached to proteins as an intracellular targeting signal)
Natural substrates and products in Danio rerio: uch-L1 may have an important role in the development of neuronal cells in early embryos as well as in the degeneration and disease of neuronal cells in late adult brain. The gene for ubiquitin C-terminal hydrolase L1 is associated with inherited forms of Parkinson's disease [Son 2003]
Source tissue in Danio rerio: brain [Son 2003]; embryo (spatiotemporal expression of gene uch-L1 mRNA during embryo development) [Son 2003]; tissue-specific regulation of uhc-L1 gene expression, analysis, overview [Son 2003]; neuron [Son 2003]
Cloning in Danio rerio: gene uch-L1, DNA and amino acid sequence determination and analysis, determination and cloning of the promoter sequence, promoter activity and expression analysis, overexpression of the gene and promoter in zebrafish embryos by microinjection [Son 2003]
Application in Danio rerio: the enzyme and the zebrafish can be utilized as an animal model for analysis of development of Parkinson's disease [Son 2003]
Source tissue in Oreochromis niloticus: brain (ubiquitin C-terminal hydrolase is localized especially on the olfactory organ including the olfactory bulb and olfactory epithelium in olfactory rosetta, suggesting the involvement of the protein in chemoreceptive function) [Mochida 2002]; ovary (ubiquitin C-terminal hydrolase localizes especially in pre-vitellogenic oocytes, suggesting that the enzyme activity could be important in oocyte growth) [Mochida 2002]; spermatid [Mochida 2002]; spermatogonium [Mochida 2002]; spermatozoon [Mochida 2002]; testis [Mochida 2002]
Molecular weight in Oreochromis niloticus: 27000 Da [Mochida 2002]
Natural substrates and products in Human gammaherpesvirus 4: shRNA decreases mRNA levels and reduces viral genome production. EBV deubiquitinating enzyme BPLF1 interacts with, deubiquitinates, and influences the activity of the Epstein-Barr virus ribonucleotide reductase [Whitehurst 2009]
Substrates and products in Human gammaherpesvirus 4: EBV ribonucleotide reductase -> ? (is deubiquitinated by BPLF1 1-246) [Whitehurst 2009]; ubiquitin-AMC -> ? (BPLF1 1-246 expresses deubiquitinating activity, cleaves ubiquitin chains linked by K48 and K63) [Whitehurst 2009]
Localisation in Human gammaherpesvirus 4: cytoplasm (BPLF1 1-246 is expressed alone or with ribonucleotide reductase 1 or ribonucleotide reductase 2) [Whitehurst 2009]; nucleus (BPLF1 1-246 is expressed alone or with ribonucleotide reductase 1 or ribonucleotide reductase 2) [Whitehurst 2009]
Variants in Human gammaherpesvirus 4: C61S (loss of deubiquitinating enzyme activity, does not decrease viral ribonucleotide reductase activity) [Whitehurst 2009]
Cloning in Human gammaherpesvirus 4: BPLF1 N-terminal fragment containing the first 246 amino acids cloned into the pFLAG-CMV-2 vector. Expression of the fragment or mutant in HEK-293T cells [Whitehurst 2009]
Purification in Human gammaherpesvirus 4: BPLF1 1-246 and BPLF1 C61S purified by immunoprecipitation [Whitehurst 2009]
Localisation in Macaca fuscata: cytoplasm (major enzyme portion of UCHL1/PGP 9.5) [Day 2010]; membrane (minor enzyme portion of UCHL1/PGP 9.5, tightly bound) [Day 2010]
Source tissue in Macaca fuscata: brain (high content of UCHL1) [Day 2010]; neuroendocrine cell (high content of UCHL1. UCHL1/PGP 9.5 is a highly conserved protein present in virtually all neurones and neuroendocrine cells as a major component of soluble cytoplasmic protein) [Day 2010]; neuron (high content of UCHL1. UCHL1/PGP 9.5 is a highly conserved protein present in virtually all neurones and neuroendocrine cells as a major component of soluble cytoplasmic protein) [Day 2010]; spermatogonium (spermatogonia in monkeys can be subdivided into three types, overview) [Day 2010]
Substrates and products in Mammalia: ubiquitin ethyl ester + H2O -> ubiquitin + ethanol [Larsen 1996]; conjugate of histone H2A and ubiquitin + H2O -> ubiquitin + histone H2A (i.e. A24, structural chromatin protein, activity of the enzyme is confined to conjugates between ubiquitin and other proteins, formed through epsilon-(alpha-glycyl)lysine bonds) [Matsui 1982]; core histones and H1 are not cleaved [Matsui 1982]
Metals and ions in Mammalia: divalent cations (most divalent cations, except Mg2+ and Ca2+ are inhibitory) [Matsui 1982]
Localisation in Mammalia: cytoplasm [Matsui 1982]
pH optimum in Mammalia: 8-8.5 [Matsui 1982]
Temperature optimum in Mammalia: 37 °C (assay at) [Matsui 1982]
pI in Mammalia: 5 (about) [Larsen 1996]
Substrates and products in Cricetulus griseus: conjugate of histone H2A and ubiquitin + H2O -> ubiquitin + histone H2A (i.e. A24, structural chromatin protein, activity of the enzyme is confined to conjugates between ubiquitin and other proteins, formed through epsilon-(alpha-glycyl)lysine bonds) [Matsui 1982]; core histones and H1 are not cleaved [Matsui 1982]
Metals and ions in Cricetulus griseus: divalent cations (most divalent cations, except Mg2+ and Ca2+ are inhibitory) [Matsui 1982]
Localisation in Cricetulus griseus: cytoplasm [Matsui 1982]
Source tissue in Cricetulus griseus: DON cell (chinese hamster cell line DON) [Matsui 1982]
Molecular weight in Cricetulus griseus: 38000 Da (gel filtration) [Matsui 1982]
pH optimum in Cricetulus griseus: 8-8.5 [Matsui 1982]
Temperature optimum in Cricetulus griseus: 37 °C (assay at) [Matsui 1982]
Substrates and products in Severe acute respiratory syndrome-related coronavirus: Ac-ALRGG-7-amido-4-trifluoromethylcoumarin -> ? [Drag 2008]; Ac-LRGG-7-amido-4-trifluoromethylcoumarin -> ? [Drag 2008]; Ac-RLRGG-7-amido-4-trifluoromethylcoumarin -> ? [Drag 2008]; PLpro reveals very high specificity in the P4 position, where practically only leucine can be tolerated, and even higher specificity in the P2 position, with only glycine being accepted. However, the P3 position can accommodate a number of different amino acids, with some preference for the hydrophobes leucine and tyrosine, and also for the basic side chains of lysine and arginine, amino acids that possess a substantial hydrophobic character [Drag 2008]
Activators (+) in Severe acute respiratory syndrome-related coronavirus: activation of the enzyme with increasing salt concentration, reaching a maximum above 0.8 M [Drag 2008]
Inhibitors (-) in Severe acute respiratory syndrome-related coronavirus: very high sodium citrate concentrations reveal a decrease in activity. Full-length ubiquitin does not result in any substantial decrease or increase of the processing of the fluorigenic substrate [Drag 2008]
Substrates and products in Plasmodium falciparum: deubiquitinating as well as deNeddylating activity. Active residues are Cys145, His220 and Asp235 [Artavanis-Tsakonas 2006]
Molecular weight in Plasmodium falciparum: 54000 Da (predicted) [Artavanis-Tsakonas 2006]; 100000 Da (immunoprecipitation, SDS-PAGE and tandem mass spectrometry) [Artavanis-Tsakonas 2006]
Cloning in Plasmodium falciparum: into vector pcDNA3.1(+) in frame with a C-terminal HA epitope tag and expressed in Escherichia coli [Artavanis-Tsakonas 2006]
Application in Plasmodium falciparum: drug development (UCH54, homologous to human UCH37, may represent a target for pharmacological intervention) [Artavanis-Tsakonas 2006]
Substrates and products in amphibia / eukaryota: conjugate of histone H2A and ubiquitin + H2O -> ubiquitin + histone H2A (i.e. A24, structural chromatin protein, activity of the enzyme is confined to conjugates between ubiquitin and other proteins, formed through epsilon-(alpha-glycyl)lysine bonds) [Matsui 1982]; core histones and H1 are not cleaved [Matsui 1982]
Metals and ions in amphibia / eukaryota: divalent cations (most divalent cations, except Mg2+ and Ca2+ are inhibitory) [Matsui 1982]
Localisation in amphibia / eukaryota: cytoplasm [Matsui 1982]
pH optimum in amphibia / eukaryota: 8-8.5 [Matsui 1982]
Temperature optimum in amphibia / eukaryota: 37 °C (assay at) [Matsui 1982]
Substrates and products in porcine epidemic diarrhea virus: the deubiquitinase readily processes a variety of di-Ub linkages [Durie 2021]
Crystal structure in porcine epidemic diarrhea virus: hanging drop vapour diffusion method, 3.1 A resolution crystal structure of the PLP2 domain originating from PEDV polyprotein 1a bound to ubiquitin [Durie 2021]
Cloning in porcine epidemic diarrhea virus: PLP2 domain originating from PEDV polyprotein 1a is transformed into Escherichia coli BL21 (DE3) competent cells [Durie 2021]; high-resolution X-ray crystal structure of the enzyme (PLP2) in complex with ubiquitin [Chu 2021]
Substrates and products in Xenopus laevis: ubiquitin + H2O -> ? (cleavage of the G76-D77 peptide bond of (L8A, I44A, V70A)-D77 ubiquitin) [Sakai 2006]
Inhibitors (-) in Xenopus laevis: Ubiquitin aldehyde (specific inhibitor for UCH, partly inhibits maturation of ubiquitin precursor derivative in living oocytes) [Sakai 2006]
Source tissue in Xenopus laevis: oocyte [Sakai 2006]
Application in Aplysia sp.: medicine (expression of UCH-L1 is increased during long-term facilitation, which is related to synaptic plasticity and learning) [Lansbury 2006]
Natural substrates and products in Ictalurus punctatus NWAC103: polyubiquitin + H2O -> ubiquitin (UCHL5 deubiquitylates the polyubiquitin chain into ubiquitin) [Yeh 2010]

Enzyme: EC 3.4.19.12: ubiquitinyl hydrolase 1.
Protein in Danio rerio: Q6YI49 (Q6YI49: i.e. Danio rerio) [Son 2003]
Names used in Danio rerio: ubiquitin C-terminal hydrolase L1 [Son 2003]; UCH-L1 [Son 2003]; UCHL1 [Son 2003]
Protein in Oreochromis niloticus: studied in [Mochida 2002]
Names used in Oreochromis niloticus: ubiquitin C-terminal hydrolase [Mochida 2002]; ubiquitin carboxy-terminal hydrolase [Mochida 2002]; UCH [Mochida 2002]
Protein in Human gammaherpesvirus 4: BPLF1 (P03186) [Whitehurst 2009]
Names used in Human gammaherpesvirus 4: BPLF1 [Whitehurst 2009]
Protein in Macaca fuscata: studied in [Day 2010]
Names used in Macaca fuscata: PGP 9.5 [Day 2010]; UCHL1 [Day 2010]; UCHL1/PGP 9.5 [Day 2010]
Protein in Mammalia: studied in [Larsen 1996, Matsui 1982]
Protein in Cricetulus griseus: studied in [Matsui 1982]
Protein in Severe acute respiratory syndrome-related coronavirus: studied in [Drag 2008]
Names used in Severe acute respiratory syndrome-related coronavirus: papain-like protease [Drag 2008]; PLpro [Drag 2008]
Protein in Plasmodium falciparum: 3D7 strain [Artavanis-Tsakonas 2006]
Names used in Plasmodium falciparum: ubiquitin C-terminal hydrolase [Artavanis-Tsakonas 2006]; UCH54 [Artavanis-Tsakonas 2006]
Protein in amphibia / eukaryota: studied in [Matsui 1982]
Protein in porcine epidemic diarrhea virus: A0A059VJE6 [Durie 2021, Chu 2021]
Names used in porcine epidemic diarrhea virus: PLP2 (multifunctional protein) [Durie 2021]; PLP2 [Chu 2021]
Protein in Xenopus laevis: studied in [Sakai 2006]
Names used in Xenopus laevis: ubiquitin C-terminal hydrolase [Sakai 2006]; UCH [Sakai 2006]
Protein in Aplysia sp.: studied in [Lansbury 2006]
Names used in Aplysia sp.: UCH-L1 [Lansbury 2006]
Protein in Ictalurus punctatus NWAC103: B6E460 (gene UCHL5) [Yeh 2010]
Protein in no activity in Escherichia coli: studied in [Matsui 1982]
Protein in Mus musculus C57/BL6J: C57BL/6J mice [Sakurai 2008, Nagamine 2010]
Protein in Mus musculus DBA/2: DBA/2 mice [Fujino 2006]
Protein in Caenorhabditis elegans N2: variant Bristol [Ha 2006]
Protein in Mus musculus ICR: ICR mice [Gu 2009]

References:
[Larsen 1996] Larsen, C.N.; Price, J.S.; Wilkinson, K.D. Substrate binding and catalysis by ubiquitin C-terminal hydrolases: identification of two active site residues (1996), Biochemistry, 35, 6735-6744.
[Matsui 1982] Matsui, S.; Sandberg, A.A.; Negoro, S.; Seon, B.K.; Goldstein, G. Isopeptidase: a novel eukaryotic enzyme that cleaves isopeptide bonds (1982), Proc. Natl. Acad. Sci. USA, 79, 1535-1539.
[Son 2003] Son, O.L.; Kim, H.T.; Ji, M.H.; Yoo, K.W.; Rhee, M.; Kim, C.H. Cloning and expression analysis of a Parkinson's disease gene, uch-L1, and its promoter in zebrafish (2003), Biochem. Biophys. Res. Commun., 312, 601-607.
[Mochida 2002] Mochida, K.; Matsubara, T.; Kudo, H.; Andoh, T.; Ueda, H.; Adachi, S.; Yamauchi, K. Molecular cloning and immunohistochemical localization of ubiquitin C-terminal hydrolase expressed in testis of a teleost, the Nile Tilapia, Oreochromis niloticus (2002), J. Exp. Zool., 293, 368-383.
[Lansbury 2006] Lansbury, P.T. Improving synaptic function in a mouse model of AD (2006), Cell, 126, 655-657.
[Sakurai 2008] Sakurai, M.; Sekiguchi, M.; Zushida, K.; Yamada, K.; Nagamine, S.; Kabuta, T.; Wada, K. Reduction in memory in passive avoidance learning, exploratory behaviour and synaptic plasticity in mice with a spontaneous deletion in the ubiquitin C-terminal hydrolase L1 gene (2008), Eur. J. Neurosci., 27, 691-701.
[Sakai 2006] Sakai, T.; Tochio, H.; Tenno, T.; Ito, Y.; Kokubo, T.; Hiroaki, H.; Shirakawa, M. In-cell NMR spectroscopy of proteins inside Xenopus laevis oocytes (2006), J. Biomol. NMR, 36, 179-188.
[Artavanis-Tsakonas 2006] Artavanis-Tsakonas, K.; Misaghi, S.; Comeaux, C.A.; Catic, A.; Spooner, E.; Duraisingh, M.T.; Ploegh, H.L. Identification by functional proteomics of a deubiquitinating/deNeddylating enzyme in Plasmodium falciparum (2006), Mol. Microbiol., 61, 1187-1195.
[Fujino 2006] Fujino, R.S.; Ishikawa, Y.; Tanaka, K.; Kanatsu-Shinohara, M.; Tamura, K.; Kogo, H.; Shinohara, T.; Hara, T. Capillary morphogenesis gene (CMG)-1 is among the genes differentially expressed in mouse male germ line stem cells and embryonic stem cells (2006), Mol. Reprod. Dev., 73, 955-966.
[Ha 2006] Ha, M.K.; Soo Cho, J.; Baik, O.R.; Lee, K.H.; Koo, H.S.; Chung, K.Y. Caenorhabditis elegans as a screening tool for the endothelial cell-derived putative aging-related proteins detected by proteomic analysis (2006), Proteomics, 6, 3339-3351.
[Drag 2008] Drag, M.; Mikolajczyk, J.; Bekes, M.; Reyes-Turcu, F.E.; Ellman, J.A.; Wilkinson, K.D.; Salvesen, G.S. Positional-scanning fluorigenic substrate libraries reveal unexpected specificity determinants of DUBs (deubiquitinating enzymes) (2008), Biochem. J., 415, 367-375.
[Whitehurst 2009] Whitehurst, C.B.; Ning, S.; Bentz, G.L.; Dufour, F.; Gershburg, E.; Shackelford, J.; Langelier, Y.; Pagano, J.S. The Epstein-Barr virus (EBV) deubiquitinating enzyme BPLF1 reduces EBV ribonucleotide reductase activity (2009), J. Virol., 83, 4345-4353.
[Yeh 2010] Yeh, H.Y.; Klesius, P.H. Characterization and tissue expression of channel catfish (Ictalurus punctatus Rafinesque, 1818) ubiquitin carboxyl-terminal hydrolase L5 (UCHL5) cDNA (2010), Mol. Biol. Rep., 37, 1229-1234.
[Nagamine 2010] Nagamine, S.; Kabuta, T.; Furuta, A.; Yamamoto, K.; Takahashi, A.; Wada, K. Deficiency of ubiquitin carboxy-terminal hydrolase-L1 (UCH-L1) leads to vulnerability to lipid peroxidation (2010), Neurochem. Int., 57, 102-110.
[Day 2010] Day, I.N.; Thompson, R.J. UCHL1 (PGP 9.5): neuronal biomarker and ubiquitin system protein (2010), Prog. Neurobiol., 90, 327-362.
[Gu 2009] Gu, Y.Q.; Chen, Q.J.; Gu, Z.; Shi, Y.; Yao, Y.W.; Wang, J.; Sun, Z.G.; Tso, J.K. Ubiquitin carboxyl-terminal hydrolase L1 contributes to the oocyte selective elimination in prepubertal mouse ovaries (2009), Sheng Li Xue Bao, 61, 175-184.
[Durie 2021] Durie, I.A.; Dzimianski, J.V.; Daczkowski, C.M.; McGuire, J.; Faaberg, K.; Pegan, S.D. Structural insights into the interaction of papain-like protease 2 from the alphacoronavirus porcine epidemic diarrhea virus and ubiquitin (2021), Acta Crystallogr. D Struct. Biol., 77, 943-953 .
[Chu 2021] Chu, H.F.; Cheng, S.C.; Sun, C.Y.; Chou, C.Y.; Lin, T.H.; Chen, W.Y. Structural and biochemical characterization of PEDV papain-like protease 2 (2021), J. Virol., 96, e0137221 .